NPLOC4: pathway-derived functional interactions
Reactome functional interaction network. Organism: Homo sapiens.

NPLOC4 is functionally linked, without direction, to [same complex, shared input] CUL3, KEAP1, NFE2L2, PCNA, POLH, RBX1, RFC1, RFC2, RFC3, RFC4, RFC5, RPA1, RPA2, RPA3, RPS27A, SPRTN, UBA52, UBB, UBC, UBXN7.
NPLOC4 is functionally linked, without direction, to [same complex] UFD1, VCP.